Genetic variants in the regulatory T cell related pathway and colorectal cancer prognosis
Genetic variants in the regulatory T cell related pathway and colorectal cancer prognosis. Sonja Neumeyer, et al. Cancer Epidemiol Biomarkers Prev. ;29(12):2719-2728. PMC7976673, F1

Flow diagram on patient’s participation in the discovery stage
